MNXR104753: reaction in the MetaNetX namespace

Reaction: alpha,alpha-trehalose (MNXM1364185) + mycolate (MNXM62714) + Methoxy mycolate (1 cyclopropanated ring) (MNXM7521) = Trehalose dimycolate (alpha mycolate + methoxymycolate) (MNXM7827) + 2 H2O (WATER)
Not balanced or not checked.
Compounds:
- alpha,alpha-trehalose (MNXM1364185; chebi:16551), C12H22O11, charge 0, SMILES OC[C@H]1O[C@H](O[C@H]2O[C@H](CO)[C@@H](O)[C@H](O)[C@H]2O)[C@H](O)[C@@H](O)[C@@H]1O
- mycolate (MNXM62714; chebi:25436)
- Methoxy mycolate (1 cyclopropanated ring) (MNXM7521; biggM:mmmycolate)
- Trehalose dimycolate (alpha mycolate + methoxymycolate) (MNXM7827; biggM:tdm2)
- H2O (WATER; mnx:WATER), H2O, charge 0, SMILES [H]O[H]

The same reaction in each source database:
- BiGG TDMS2: 2 H2O H2O + Trehalose dimycolate (alpha mycolate + methoxymycolate) = 2 H+ + Trehalose + Mycolate  (2 cyclopropanated rings) + Methoxy mycolate (1 cyclopropanated ring)
